SynGO synapse annotation of Kcna1
GO-CAM causal activity model. Organism: Rattus norvegicus.
Rationale: Immunostaining in Calyx in wistar Rats. 21/2/2017 Pim: -Authors conclude presynaptic localization in the legend of Fig 5: " Immunofluorescence signals of Kv channels that overlapped with synaptophysin signals were taken as **presynaptic signals**, and their averaged intensities were determined by densitometric measurements (filled columns). " -"Integral" term derived form the TM domains in KCNA1.. Experimental description: MM: Immunocytochemistry. Wistar rats (13-15 d old) were anesthetized with Nembutal and transcardially perfused with a fixative (4% parafor- maldehyde and 0.1% picric acid in 0.1 M sodium phosphate, pH 7.4). After fixation, rats were decapitated, and tissue blocks of the brainstem including the MNTB region were removed for postfixation for 1 d at 4°C

Annotated activities:
1. activity of Kcna1 [confocal microscopy, immunodetection assay: PMID 14614103]
   occurs in: presynaptic membrane (part of calyx of Held) [PMID 14614103]

Gene products: Kcna1